Pathway figure: The flow diagram of the effect of mifepristone on signaling pathways related to IGF-1 in uterine leiomyoma cells
Paper: Mifepristone inhibits IGF-1 signaling pathway in the treatment of uterine leiomyomas. Qi Shen, et al. Drug Des Devel Ther. 2019;13:3161-3170. PMC6731989, F6
Candidate Homo sapiens genes, from OCR of the figure and alias matching: IGF1, AKT3, AKT1, AKT2, MAPK3, MAPK1
